MetaCyc pathway: isoniazid activation

2 reactions in ModelSEED biochemistry, ordered through shared intermediates.

1. rxn44505 | unnamed reaction | H2O2 + 2 Isoniazid <=> 2 H2O + 2 Diimine + 2 isonicotinate acyl radical
2. rxn42238 | unnamed reaction | NAD + NADH + 2 isonicotinate acyl radical <=> H+ + 2 INH-NADH adduct

Classes: Activation; Activation/Inactivation/Interconversion